Organism: Homo sapiens
Source: CORUM
Cell line: human brain, HEK293T cells
Purification: coimmunoprecipitation; gst pull down; western blot; flag tag
Reference: PMID 12590135

Subunits (2):
- HDAC1 (histone deacetylase 1): Histone deacetylase 1
- HDAC9 (histone deacetylase 9): Histone deacetylase 9

Complex: HDAC1-HDAC9 complex
The HDAC9 gene encodes multiple protein isoforms, some of which display distinct cellular localization patterns. For example, full-length HDAC9 is localized in the nucleus, but the isoform lacking the region encoded by exon 7 is in the cytoplasm. HDAC9 interacts and co-localizes with other HDACs and with a number of transcriptional repressors and co-repressors (PMID: 12590135).
Functions: histone deacetylase complex; histone deacetylase activity; histone deacetylase binding
